Reaction: UDP (MNXM1102128) + n-phenyl-beta-d-glucopyranosylamine (MNXM740043) = UDP-alpha-D-glucose (MNXM1364019) + Aryl-Amines (MNXM491613)
Not balanced or not checked.
Compounds:
- UDP (MNXM1102128; chebi:58223), C9H11N2O12P2, charge -3, SMILES O=C1C=CN([C@@H]2O[C@H](COP(=O)([O-])OP(=O)([O-])[O-])[C@@H](O)[C@H]2O)C(=O)N1
- n-phenyl-beta-d-glucopyranosylamine (MNXM740043; chebi:230608), C12H17NO5, charge 0, SMILES OC[C@H]1O[C@@H](NC2=CC=CC=C2)[C@H](O)[C@@H](O)[C@@H]1O
- UDP-alpha-D-glucose (MNXM1364019; chebi:58885), C15H22N2O17P2, charge -2, SMILES O=C1C=CN([C@@H]2O[C@H](COP(=O)([O-])OP(=O)([O-])O[C@H]3O[C@H](CO)[C@@H](O)[C@H](O)[C@H]3O)[C@@H](O)[C@H]2O)C(=O)N1
- Aryl-Amines (MNXM491613; seedM:cpd22400), C6H2N*5, charge 0, SMILES [*]C1=C([*])C([*])=C(N)C([*])=C1[*]

The same reaction in each source database:
- ModelSEED: 5 H+ + Aryl-Amines + UDP-GLUCOSE = UDP + N-D-Glucosylarylamine
- ModelSEED: UDP-glucose + Aryl-Amines = UDP + H+ + N-D-Glucosylarylamine

Names: UDP-glucose:arylamine N-D-glucosyltransferase; ARYLAMINE-GLUCOSYLTRANSFERASE-RXN.c; UDP glucose-arylamine glucosyltransferase; arylamine glucosyltransferase; uridine diphosphoglucose-arylamine glucosyltransferase
EC numbers: 2.4.1.71 (arylamine glucosyltransferase)
Source identifiers: ModelSEED rxn19195, ModelSEED rxn47249
MetaNetX MNXR175319
